Temsirolimus Drug Metabolism Action Pathway (SMP0144033, PW145701)

Organism: Homo sapiens
Category: Drug Action

Compounds and other labels in the diagram
CCI-779; Temsirolimus